systhane
Rattus norvegicus, Comparative Toxicogenomics Database, MeSH C446685

Systhane results in decreased expression of mRNA:
- Aadat, Abcc8, Abcc9, Abhd2, Acnat2, Acot5, Acp3, Acp5, Acsbg1, Acsf2, Acy3, Adcy2, Adgrd1, Adgre1, Adgrg6, Adh7, Adrb1, Adrb2, Agtr1a, Agxt, Ajm1, Akap4, Akap6, Akr1c1, Akr1c12l1, Alox5ap, Amacr, Angptl4, Ankle1, Ankra2, Ankrd55, Anln, Apba2, Apobec1, Apoc3, Apod, Apol9a, Aqp3, Aqp9, Arhgap11a, Arhgap19, Arhgap20, Arhgap33, Arhgef3, Arhgef39, Arrdc3, Aspm, Ass1, Atp1b2, Atp2b2, Atp8a2, Aurka, Aurkb, Axin2, Axl, B3galt5, B3gnt9, Bag5, Bard1, Birc5, Blk, Bmal2, Btbd17, Btf3-ps1, Bub1, Bub1b, C1qa, C1qb, C1qc, C2h4orf46, C3ar1, C8h3orf18, Ca3, Cabp2, Cacna2d3, Cacna2d4, Ca1, Casr, Castor2, Ccdc110, Ccdc141, Ccl6, Ccn3, Ccna2, Ccnb1, Ccnf, Cct8l2, Cd163, Cd209a, Cd300le, Cd300lg, Cd37, Cd4, Cd52, Cd68, Cd83, Cd8a, Cdc20, Cdc42ep3, Cdca3, Cdca5, Cdk1, Cdkl1, Cdkn3, Cenpa, Cenpe, Cenpf, Cenph, Cenpt, Cenpw, Cep72, Cers3, Cfap77, Cfp, Chga, Cib2, Cilp2, Cip2a, Ckap2, Ckap2l, Cldn14, Clec4f, Clec4m, Clic3, Clic5, Clnk, Cndp1, Cnr1, Col14a1, Col22a1, Col26a1, Col27a1, Col28a1, Cox6b1-ps1, Cpa2, Crygs, Csf1r, Csgalnact1, Csmd3, Csrnp3, Csrp1, Ctsh, Cux2, Cxcl13, Cxcl14, Cxxc4, Cyp11a1, Cyp17a1, Cyp19a1, Cyp2t1 (PMID 32268158)
- Cyp4a1, Cyp4f6, Cyp7b1, Dab1, Dbil5, Dcdc1, Ddias, Ddit4, Ddx11, Ddx25, Depdc1, Derl3, Dexi, Dgkg, Dlgap5, Dll1, Dnah6, Dnai1, Dok3, Dpep2, Dscc1, Dsg1, Dtx1, Dusp1, Dusp6, E2f8, Ect2, Eddm3b, Eepd1, Efs, Eme1, Enox1, Enpep, Enpp7, Epb41l3, Epha4, Epha7, Ephb6, Epop, Esr1, Etfbkmt, Evi2b, Eya2, Faah, Fabp1, Fabp5, Fahd1, Fam110c, Fam161b, Fam53b, Sack1d, Fanci, Fbp1, Fcer1g, Fcna, Fer1l6, Fgf21, Flt3, Fn3k, Folr2, Fosb, Foxe1, Ftl1l5, Fxyd2, G0s2, Gabrr2, Gas2l3, Gbp3, Gdpd5, Gfi1, Gimd1, Gls2, Glul, Gmpr, Gnat1, Gne, Gnmt, Gpr18, Gpr83, Gpr88, Gpt, Gria2, Gstp3, Gulp1, Gzmm, H1f10, H2ac18, Hal, Hao1, Havcr2, Hdhd3, Hint1-ps1, Hjurp, Hjv, Hmmr, Hnrnpab, Hopx, Hpgd, Hrc, Hs3st6, Hsd17b6, Hsh2d, Hsp90aa1, Hyal1, Icam5, Id4, Ido2, Ifit3, Igsf6, Il10, Il17b, Il17re, Il2ra, Il33, Inava, Inhba, Insrr, Iqgap3, Irf5, Irgm, Irs1, Irx4, Isg15, Itgb1bp2, Jcad, Jph4, Kbtbd11, Kcnh1, Kcnk2, Kcnk3, Kcns2, Kiaa1614, Kif14, Kif18a, Kif20a, Kif20b, Kif22, Kif23, Kif2c, Kif4a, Kifc1, Klhdc8a, Klhl41, Klrg1, Knstrn, Kremen1, Krt28, Ksr2, Kynu, Ldhb (PMID 32268158)
- Ldlr, Leap2, Lhx3, Lhx8, Lilra5, Lin7a, Lox, Loxl4, Lpo, Lrfn2, Lrrc46, Lrtm2, Lzts1, Marco, Me3, Med4, Megf11, Meiob, Melk, Mertk, Mettl24, Mmp11, Mmp12, Mmp17, Mms22l, Mogat2, Msi1, Mt2-ps1, Mtmr7, Mtus2, Mxra7, Mycl, Myh15, Mylk3, Mypop, Naa80, Nab2, Ncapg, Ncaph, Ncf1, Ndc80, Nek2, Neto2, Neurl1b, Nhsl1, Nim1k, Ninj2, Npas1, Npr3, Nrcam, Nrep, Nrtn, Nsun4, Ntf3, Nuf2, Nusap1, Nxpe5, Oaf, Oat, Odad4, Olr59, Or10aa3, Or8h10b, P2ry12, Paqr9, Parpbp, Pcdh18, Pcdh7, Pclaf, Pcsk1, Pdlim2, Pdxp, Pdzrn3, Pex5, Pgc, Phf21b, Pi15, Pif1, Pknox2, Plaat3, Plin2, Plk1, Plppr1, Pltp, Plxna4, Pmel, Poln, Polq, Pot1b, Ppfia4, Ppial4d, Ppp1r3c, Ppp2r2b, Prag1, Prc1, Prlr, Prodh1, Prr11, Prss21, Prss32, Prtg, Ptgs1, Ptk6, Ptn, Pttg1, Pygo1, Rab11fip4, Rab30, Rab39a, Ranbp17, Rasd1, Rasd2, Rasl11a, Raver2, Ren, Resp18, Ret, Rgn, Rgs12, Rgs18, Rgs3, Rgs9, Rhof, Rhpn1, Rmdn2, Rnase13, Rnasel, Rnf144a, Rnf144b, Ror1, Rpl27al3, Rpl31l2, Rpp25, Rps18l1, Rrm2, Rsad2, RT1-M2, RT1-S2, Rtp4, Rubcnl, S1pr1, Samd5, Sapcd2, Sbsn, Scara5, Scarb1, Sccpdh, Scimp, Scube3, Sdf2l1 (PMID 32268158)
- Sebox, Sgo1, Sgo2, Sh3tc2, Shbg, Shisa2, Siglecf, Ska1, Slc13a4, Slc14a2, Slc16a10, Slc16a11, Slc17a4, Slc22a3, Slc22a6, Slc22a8, Slc29a4, Slc30a3, Slc34a2, Slc35e4, Slc35f1, Slc36a2, Slc37a2, Slc47a2, Slc6a1, Slc6a6, Slpi, Slpi-ps1, Sp5, Spag5, Spc24, Spc25, Spink2, Spp1, Srd5a1, Srms, Srpx, Ssx2ip, St8sia1, Stac3, Star, Stk32c, Stmn3, Ston2, Stx1b, Sult1a1, Sult1c2al1, Sult1c3, Suv39h2, Svs5, Syt12, Syt15, Tacc3, Tacstd2, Tasl, Tbc1d16, Tbc1d30, Tcf24, Tedc2, Tenm2, Tex52, Tgfb2, Tiam1, Tlr12, Tmem119, Tmem150b, Tmprss5, Tnfrsf12a, Top2a, Tp73, Tppp3, Tpx2, Traip, Trim24, Trim59, Troap, Trpm5, Tsc22d1, Tstd3, Ttk, Tubb6, Tube1, Tvp23a, Ube2c, Ube2t, Unc5a, Unc5c, Ush1g, Ush2a, Usp18, Vsig4, Vxn, Wbp11, Wdr86, Xcr1, Zfp185, Zfp541, Zgrf1 (PMID 32268158)
- Adgrv1, Adora2b, Ahctf1, Ccdc126, Cldn1, Crem, Elapor1, Pklr, Plpp3, Slc2a5 (PMID 19423681)
- Apoa4, Cyp2j4, Gulo, Hao2, Hsd3b5, Hspa4l, Hspa5, Slc6a13 (PMID 16643972)
- Ces1d, Cyp4a1, Cyp4a3 (PMID 19409404)

Systhane results in increased expression of mRNA:
- A3galt2, Aacs, Aadacl4fm3, Abca5, Abca8, Abcc2, Acaca, Acacb, Acad9, Acat2l1, Acsl3, Acsm5, Acss2, Adgrg2, Adm2, Adss1, Ahr, Akr1c13, Akr7a3, Aldh1l1, Alpk1, Alpl, Als2cl, Amdhd2, Ampd1, Ankrd33b, Ano3, Anxa7, Ap1m2, Apol7bl1, Arhgef16, Arhgef7, Arl10, Arpp19, Asap3, Asb5, Asns, Atp6ap1l, Baalc, Baiap2l1, Bcl2l11, Bcl3, Bex3, Bhlha15, Bicdl1, Blvrb, Bmp4, Boc, Bspry, Clmb, Fam194c, Cabcoco1, Calhm1, Ca2, Cavin4, Ccdc120, Ccdc6, Ccdc68, Cd14, Cd24, Cd276, Cd46, Cdh16, Cdkl2, Cdkn2b, Cep126, Ces2a, Ces2c-ps2, Ces2h, Ces2i, Ces2j, Chst2, Cidea, Cilp, Cited4, Ckm, Clcf1, Cldn23, Cldn3, Cldn5, Cldn6, Cltb, Cndp2, Cntfr, Col11a1, Col19a1, Comtd1, Coro2a, Coro2b, Coro6, Cpa3, Cplx2, Creg1, Cryl1, Csad, Csmd1, Cspg4, Ctps1, Cxcl2, Cxcl9, Cyb5a, Cyp26a1, Cyp2c11, Cyp2c24, Cyp2c6, Cyp2d2, Cyp3a62, Cyp4a8, Cyp51, Cyp7a1, Dact2, Dclk3, Ddit4l, Degs1l2, Dennd2a, Dhcr24, Dhrs3, Dip2a, Dusp16, Dusp8, Dync1h1, Efcc1, Egflam, Egln3, Eln, Enc1, Entpd5, Epb41, Epb41l5, Epcam, Ephx1, Epm2a, Erich5, Fam110b, Fam220a, Sack1b, Sack1f, Fam89a, Fasn, Fbln2, Fbxo44, Fgf1, Fgf19, Flnb, Flnc, Fndc5, Frem2, Frmpd1, Fyb1, Gaa (PMID 32268158)
- Gabre, Gadd45a, Gadd45b, Gal3st1, Gclc, Gda, Gdf15, Gdpd3, Gem, Glt1d1, Gnai1, Gnat3, Gpm6a, Grik5, Grin2c, Gsr, Gsta3, Gstm1, Gsta4, Gstm5l, Gstt3, Guca1b, Gucy2c, Hcn3, Hdc, Heph, Hfe, Hibch, Hmgcr, Hmgn1, Hmgn3, Hpca, Hsd17b7, Ica1, Idi2l2, Ifrd1, Igfbp1, Igfbp2, Ighe, Il10ra, Il18, Il22ra1, Inmt, Insig1, Insyn2a, Itih2, Kcnk5, Kif26b, Kifc3, Klf13, Klf6, Kmo, Lamc2, Lbp, Ldhd, Lifr, Limk2, Lingo3, Lmnb1, Lpin1, Lpin2, Lpl, Lrfn3, Maff, Magee1, Map3k1, Map3k5, Map9, Marveld2, Mb, Me1, Megf9, Meox2, Mgll, Mgst2, Mical2, Mill2, Mid1, Mknk2, Mkrn2os, Mme, Mmgt1, Mmp27, Mnd1, Mocos, Mroh2a, Ms4a18, Msmo1, Msra, Mterf2, Mtss1, Muc20, Mvb12b, Mvd, Myadm, Myh14, Myh7b, Myh9, Myo15a, Naaladl1, Nap1l1, Napb, Nat8f3, Nceh1, Nedd9, Neu2, Nipal2, Nlgn3, Nmt2, Nol3, Notch3, Nqo1, Nr1d2, Nr1h5, Nrg1, Nup210, Ocm, Odaph, Olfm5, Omd, Or11g24, Or5h18, Orai2, Osmr, P2rx3, P2ry2, P2ry4, Pafah2, Panx2, Pard3b, Parp1, Pax8, Pclo, Pde5a, Pdgfa, Pdlim4, Per3, Phf6, Phgdh, Phlpp2, Pim1, Pir, Pla2g12a, Pla2g7, Plekha7, Plin3, Ppara, Pparg, Ppl, Ppm1j, Ppp1r3g (PMID 32268158)
- Prdm16, Prrt3, Prss12, Prss8, Psat1, Ptdss2, Pter, Ptp4a1, Ptprn2, Rasl10b, Reep5, Reep6, Rell1, Rfx6, Rhbdd2, Rhbdf2, Rhbg, Rhob, Rhoc, Rims2, Rit2, Ropn1l, Ros1, Rpl12a-ps1, Rps4x, Rrp12, Rundc3b, S100a1, S100a13, Sbspon, Scg5, Scnn1a, Sdc4, Secisbp2l, Sema3c, Sema4g, Serpina7, Sfxn4, Sgpl1, Sh2d1b, Sik2, Sirpb3, Slc12a3, Slc16a5, Slc16a6, Slc18a1, Slc25a37, Slc25a51, Slc2a7, Slc35e3, Slc35g1, Slc39a5, Slc3a1, Slc4a4, Slc6a9, Slc7a11, Slc7a15, Slc7a5, Slco1a5, Snorc, Snx10, Spire2, Spon1, Spring1, Sptan1, Sri, Srsf4, St8sia5, Stbd1, Stc1, Styxl1, Sult1c2, Synpo, Tanc1, Tbc1d2, Tbcel, Tcea3, Tcp11l1, Tent4a, Tex36, Tfrc, Them6, Thsd7a, Tkt, Tlcd1, Tlcd2, Tmem116, Tmem171, Tmem184c, Tmem52, Tnfrsf19, Togaram2, Tp53inp1, Trib3, Trim15, Trim54, Trim67, Trim80, Trmt9b, Trpm2, Trpm3, Tsku, Tsr1, Tsx, Ttll10, Uck2, Ugt2a3, Ugt2b34l1, Ulbp1, Unc13b, Unc5b, Upp2, Usp20, Usp43, Uts2b, Vav2, Vcan, Vnn1, Vom1r90, Vom2r37, Vwc2l, Wnt9b, Xirp2, Zbtb25, Zdhhc21, Zfand2a, Zfp704, Zmynd12, Zscan25, Zwint (PMID 32268158)
- Abcb9, Adh1c, Ces2, Cyp27b1, Cyp2j3, Gabrg3, Gstm3, Hsd11b1, Ifitm2, Il1r1, Jund, Klrg1, Pacsin2, Slc5a2, Timp2, Ugt2b1 (PMID 16643972)
- ABCB1, Abcc3, Abcg5, Alas1, ALDH1A4, Cyp3a18, Gsta5, Gstm4, Por, Slc3a2, Slco1a4, Sqle, Ugt1a1, Zdhhc2 (PMID 19409404)
- Aldh1a1, Cyp1a1, Cyp2b1, Cyp2b2, Gsta2, UGT2B17 (PMID 17178689)
- App, Htatip2, Ugt2a1 (PMID 19423681)
- Cyp1a2, Cyp2e1 (PMID 29957933)
- Cyp3a2, Cyp3a23-3a1 (PMID 17484520)

Systhane affects the expression of mRNA:
- Apoa4, Cd274, Cebpb, Ces2e, Clec9a, Elob-ps4, Gabrp, Lrrc75b, Nxph4, Plppr1, Ppp1r9a, Slc38a11, Slc9a7 (PMID 32268158)
- Cyp2b3, Cyp3a23-3a1, Cyp4a3, Dio3, Ephx1, Gsr, Gsta1, Me1, Nqo1, Txnrd1 (PMID 17383973)
- Bax (PMID 16643972)

Systhane results in increased expression of protein:
- Cyp2b1, Cyp2b2, Cyp3a23-3a1 (PMID 17484520)

Systhane results in decreased expression of protein:
- Lhb (PMID 32268158)

Effects on cell and tissue processes:
- systhane inhibits the reaction [Triiodothyronine results in increased positive regulation of cell population proliferation], in Pituitary Gland, Cell Line, Tumor (PMID 28531659)
- systhane affects testosterone biosynthetic process, in Testis (PMID 32268158)
- systhane affects testosterone biosynthetic process, in Serum (PMID 32268158)
- [systhane affects testosterone biosynthetic process] which results in decreased abundance of Testosterone, in Testis (PMID 32268158)
- [systhane affects testosterone biosynthetic process] which results in decreased abundance of Testosterone, in Serum (PMID 32268158)
